Emc1 (MGI:MGI:2443696)
GO-CAM causal activity model. Organism: Mus musculus.

Other statements:
- Emc1 (located in endoplasmic reticulum (part of enterocyte)) [direct assay: PMID 25009997]
- Emc1 (part of protein-containing complex) [sequence orthology: PMID 28246125]